UMP biosynthesis via salvage pathway in Escherichia coli (strain 55989 / EAEC)

Class: Pyrimidine metabolism

Sub-pathway: UMP from uracil
Step 1 of 1: Uracil phosphoribosyltransferase, gene upp (EC55989_2783), UniProt B7LCN8, EC 2.4.2.9
  UMP + diphosphate = 5-phospho-alpha-D-ribose 1-diphosphate + uracil [RHEA:13017]
  Cofactors: Mg(2+)
  Regulation: Allosterically activated by GTP.
  Function: Catalyzes the conversion of uracil and 5-phospho-alpha-D-ribose 1-diphosphate (PRPP) to UMP and diphosphate.
  Evidence for the pathway: by sequence model
